Regulation of MITF-M-dependent genes involved in DNA replication, damage repair and senescence

Organism: Homo sapiens
Source: Reactome R-HSA-9825895

MITF target genes are involved in DNA replication, damage repair and chromosome maintenance and stability (Strub et al, 2011; Giuliano et al, 2010; Seoane et al, 2019; reviewed in Cheli et al, 2010; Goding and Arnheiter, 2019). Cells depleted of MITF through siRNA can undergo senescence as a result of accumulating DNA damage. In contrast, cells that are depleted of MITF by overexpression of ATF4 undergo reversible cell cycle arrest but do not undergo senescence, suggesting that ATF4 and translational reprogramming may block the senescence pathway (Giuliano et al, 2010; Falletta et al, 2017; reviewed in Goding and Arnheiter, 2019).
References, PMID: 19995375, 21258399, 31123060, 30651597, 20388797, 28096186

Parent pathway: MITF-M-dependent gene expression

Steps in order:

Reaction 1: MITF-M dimer binds the LIG1 gene
LIG1 gene + MITF-M dimer => MITF-M dimer:LIG1 gene
Compartment: nucleoplasm
MITF-dependent transcription has been implicated in processes of DNA replication and damage response (reviewed in Hou and Pavan, 2008; Cheli et al, 2010; Goding and Arnheiter, 2019). siRNA-depletion of MITF causes mitotic defects and the resulting accumulation of phosphorylated H2AX (gamma-H2AX) and TP53BP1 (also known as 53BP1) at sites of DNA damage (Giuliano et al, 2010; Strub et al, 2011). ChIP analysis in melanoma cells identifies a number of MITF target genes involved in the process of DNA replication and repair, including BRCA1, RAD53, RAD531L3, TERT and LIG1 (Strub et al, 2011). MITF binds to E-box elements in the promoter of the DNA ligase gene LIG1 to upregulate its expression. Consistent with this, the LIG gene shows enhanced H3K4 methylation and occupancy by RNA polymerase II (Strub et al, 2011).
Where:
  MITF-M dimer = complex of 2 MITF-M
  MITF-M dimer:LIG1 gene = complex of LIG1 gene, MITF-M dimer
References, PMID: 21258399, 31123060, 20388797
Follows, from another pathway: MITF dimerizes (in Transcriptional and post-translational regulation of MITF-M expression and activity)
Next: step 2

Reaction 2: MITF-M-dependent LIG1 expression
LIG1 gene => LIG1
Compartment: nucleoplasm
Positive regulators: MITF-M dimer:LIG1 gene (active unit: MITF-M dimer)
LIG1 encodes a DNA ligase involved in ligation of Okazaki fragments during DNA replication and repairing nicks in double-stranded DNA during DNA repair (Maffucci et al, 2018; reviewed in Howes and Tomkinson, 2012; Tomkinson et al, 2020). LIG1 was identified by ChIP as a direct MITF target in melanoma cells (Strub et al, 2011; reviewed in Goding and Arnheiter, 2019).
References, PMID: 21258399, 31123060, 30395541, 31630206, 22918593

Reaction 3: MITF-M binds the BRCA1 gene
MITF-M dimer + BRCA1 gene => MITF-M dimer:BRCA1 gene
Compartment: nucleoplasm
MITF-M binds to E-box elements at position +182 of the BRCA1 gene as assessed by ChIP-seq in 501 melanoma cells (Strub et al, 2011, Beuret et al, 2011). Silencing of MITF with siRNA inhibits BRCA1 expression (Strub et al, 2011; Beuret et al, 2011). BRCA1 contributes to the MITF-dependent DNA damage and repair response (reviewed in Goding and Arnheiter, 2019).
Where:
  MITF-M dimer:BRCA1 gene = complex of MITF-M dimer, BRCA1 gene
References, PMID: 21501420, 21258399, 31123060
Follows, from another pathway: MITF dimerizes (in Transcriptional and post-translational regulation of MITF-M expression and activity)
Next: step 4

Reaction 4: MITF-M-dependent BRCA1 gene expression
BRCA1 gene => BRCA1
Compartment: nucleoplasm
Positive regulators: MITF-M dimer:BRCA1 gene (active unit: MITF-M dimer)
BRCA1 expression is regulated by the binding of MITF-M dimer to an E-box in intron 1, and silencing of MITF with siRNA abrogates expression of BRCA1 in human 501 Mel cells. (Strub et al, 2011; Beuret et al, 2011). BRCA1 expression may contribute to MITF-dependent suppression of DNA damage (Giuliano et al, 2010; reviewed in Goding and Arnheiter, 2019).
References, PMID: 21501420, 21258399, 31123060, 20388797

Reaction 5: MITF-M dimer binds the TERT gene
MITF-M dimer + TERT gene => MITF-M dimer:TERT gene
Compartment: nucleoplasm
TERT, encoding telomerase, is among the identified MITF-targets involved in processes of DNA replication, repair and damage response (Strub et al, 2011; reviewed in Goding and Arnheiter, 2019). MITF binds to E-box elements in the TERT promoter to upregulate its expression as assessed by ChIP in melanoma cells (Strub et al, 2011). Consistent with this, the TERT locus exhibits H3K4 methylation and RNA polymerase II occupancy, and MITF knockdown results in a decrease in TERT expression as assessed by RT-qPCR and RNA sequencing (Strub et al, 2011).
Where:
  MITF-M dimer:TERT gene = complex of MITF-M dimer, TERT gene
References, PMID: 21258399, 31123060
Follows, from another pathway: MITF dimerizes (in Transcriptional and post-translational regulation of MITF-M expression and activity)
Next: step 6

Reaction 6: MITF-M-dependent TERT expression
TERT gene => TERT
Compartment: nucleoplasm
Positive regulators: MITF-M dimer:TERT gene (active unit: MITF-M dimer)
TERT encodes the telomerase responsible for maintenance of chromosome ends. TERT has been identified as a direct MITF target in melanoma cells by ChIP. Consistent with this, depletion of MITF causes a decrease in TERT mRNA by RNA seq and RT-qPCR (Strub et al, 2011). TERT is one of a number of potential MITF-dependent target genes involved in processes of DNA replication and damage repair (Strub et al, 2011; reviewed in Goding and Arnheiter, 2019)
References, PMID: 21258399, 31123060

Reaction 7: MITF-M binds the MCM2 gene
MITF-M dimer + MCM2 gene => MITF-M dimer:MCM2 gene
Compartment: nucleoplasm
MITF-M binds to a cognate E-box element at +177 in the 5' UTR of the MCM2 gene to stimulate expression as assessed by ChIP and RNA seq (Stub et al, 2011).
Where:
  MITF-M dimer:MCM2 gene = complex of MITF-M dimer, MCM2 gene
References, PMID: 21258399
Follows, from another pathway: MITF dimerizes (in Transcriptional and post-translational regulation of MITF-M expression and activity)
Next: step 8

Reaction 8: MITF-M-dependent MCM2 gene expression
MCM2 gene => Mcm2
Compartment: nucleoplasm
Positive regulators: MITF-M dimer:MCM2 gene (active unit: MITF-M dimer)
MCM2, a component of the MCM2-7 replicative helicase complex, has been identified as a direct target of MITF-dependent expression (Strub et al, 2011). MITF-M binds to an E-box element in the 5' untranslated region (UTR) and expression of MCM2 is repressed upon treatment of cells with siRNA against MITF (Stub et al, 2011).
References, PMID: 21258399

Reaction 9: MITF-M binds the MCM5 gene
MITF-M dimer + MCM5 gene => MITF-M dimer:MCM5 gene
Compartment: nucleoplasm
MITF-M binds an E-box element at-23kb of the MCM5 promoter to stimulate expression, as assessed by ChIP and RNA seq (Strub et al, 2011).
Where:
  MITF-M dimer:MCM5 gene = complex of MITF-M dimer, MCM5 gene
References, PMID: 21258399
Follows, from another pathway: MITF dimerizes (in Transcriptional and post-translational regulation of MITF-M expression and activity)
Next: step 10

Reaction 10: MITF-M-dependent MCM5 gene expression
MCM5 gene => Mcm5
Compartment: nucleoplasm
Positive regulators: MITF-M dimer:MCM5 gene (active unit: MITF dimer)
Expression of MCM5, a component of the MCM2-7 replicative helicase complex, is regulated by binding of MITF-M to an E-box element in its promoter (Strub et al, 2011).
References, PMID: 21258399

Genes (6): BRCA1, LIG1, MCM2, MCM5, MITF, TERT